(2R)-2-hydroxy-4-(methylsulfanyl)butanoate (Homo sapiens): relations recorded in HumanCyc
These relations were computed from reaction records, so a cited paper may support only one of the underlying steps.

(2R)-2-hydroxy-4-(methylsulfanyl)butanoate is produced from 4-methylthio-2-oxobutanoate.